Ptgs2, prostaglandin-endoperoxide synthase 2 (Rattus norvegicus)
============================================================

Lipid-related gene in the LIPID MAPS Proteome Database (LMP012603). Gene ID 29527. UniProt P35355.

Synonyms: Cox2; COX-2;
Map Location: 13q21
EC Number: 1.14.99.1
Summary: catalyzes the conversion of arachidonic acid products to prostaglandin; may play a role in response to endotoxic shock; may a role in long term potentiation [RGD, Feb 2006]
Catalytic Activity: Arachidonate + AH(2) + 2 O(2) = prostaglandin H(2) + A + H(2)O.
Cofactor: Name=heme b; Xref=ChEBI:CHEBI:60344; Evidence= ; Note=Binds 1 heme b (iron(II)-protoporphyrin IX) group per subunit. ;
Function: Converts arachidonate to prostaglandin H2 (PGH2), a committed step in prostanoid synthesis. Constitutively expressed in some tissues in physiological conditions, such as the endothelium, kidney and brain, and in pathological conditions, such as in cancer. PTGS2 is responsible for production of inflammatory prostaglandins. Up-regulation of PTGS2 is also associated with increased cell adhesion, phenotypic changes, resistance to apoptosis and tumor angiogenesis. In cancer cells, PTGS2 is a key step in the production of prostaglandin E2 (PGE2), which plays important roles in modulating motility, proliferation and resistance to apoptosis.
Induction: By cytokines and mitogens.
Pathway: Lipid metabolism; prostaglandin biosynthesis.
Ptm: S-nitrosylation by NOS2 (iNOS) activates enzyme activity. S- nitrosylation may take place on different Cys residues in addition to Cys-526 (By similarity)
Similarity: Belongs to the prostaglandin G/H synthase family
Similarity: Contains 1 EGF-like domain. {ECO:0000255 PROSITE- ProRule:PRU00076}.
Subcellular Location: Microsome membrane; Peripheral membrane protein. Endoplasmic reticulum membrane; Peripheral membrane protein.
Subunit: Homodimer
Tissue Specificity: Expressed throughout the forebrain in discrete populations of neurons and is enriched in the cortex and hippocampus.
KEGG pathways: Arachidonic acid metabolism; Chemical carcinogenesis; Leishmaniasis; Metabolic pathways; MicroRNAs in cancer; NF-kappa B signaling pathway; Ovarian steroidogenesis; Oxytocin signaling pathway; Pathways in cancer; Retrograde endocannabinoid signaling; Serotonergic synapse; Small cell lung cancer; TNF signaling pathway; VEGF signaling pathway
Reactome pathways: Arachidonic acid metabolism; Defective AMN causes hereditary megaloblastic anemia 1; Defective BTD causes biotidinase deficiency; Defective CD320 causes methylmalonic aciduria; Defective CUBN causes hereditary megaloblastic anemia 1; Defective GIF causes intrinsic factor deficiency; Defective HLCS causes multiple carboxylase deficiency; Defective LMBRD1 causes methylmalonic aciduria and homocystinuria type cblF; Defective MMAA causes methylmalonic aciduria type cblA; Defective MMAB causes methylmalonic aciduria type cblB; Defective MMACHC causes methylmalonic aciduria and homocystinuria type cblC; Defective MMADHC causes methylmalonic aciduria and homocystinuria type cblD; Defective MTR causes methylmalonic aciduria and homocystinuria type cblG; Defective MTRR causes methylmalonic aciduria and homocystinuria type cblE; Defective MUT causes methylmalonic aciduria mut type; Defective TCN2 causes hereditary megaloblastic anemia; Defects in biotin (Btn) metabolism; Defects in cobalamin (B12) metabolism; Defects in vitamin and cofactor metabolism; Disease; Metabolism; Metabolism of lipids and lipoproteins; Metabolism of vitamins and cofactors; Metabolism of water-soluble vitamins and cofactors; Nicotinamide salvaging; Nicotinate metabolism; Synthesis of 15-eicosatetraenoic acid derivatives; Synthesis of Prostaglandins (PG) and Thromboxanes (TX)
GO function: heme binding (ISS); lipid binding (IMP); metal ion binding (IEA); oxidoreductase activity, acting on single donors with incorporation of molecular oxygen, incorporation of two atoms of oxygen (IDA); peroxidase activity (IEA); prostaglandin-endoperoxide synthase activity (ISS)
GO process: anagen (IEA); angiogenesis (IMP); bone mineralization (IMP); brown fat cell differentiation (IEA); cellular response to ATP (IEP); cellular response to UV (IEP); cellular response to hypoxia (IEA); cellular response to mechanical stimulus (IEP); cyclooxygenase pathway (ISS); decidualization (IMP); embryo implantation (IMP); hair cycle (IEP); inflammatory response (IMP); learning (IMP); maintenance of blood-brain barrier (IMP); memory (IMP); negative regulation of calcium ion transport (IMP); negative regulation of cell cycle (IGI); negative regulation of cell proliferation (IDA); negative regulation of smooth muscle contraction (IMP); negative regulation of synaptic transmission, dopaminergic (IMP); ovulation (IMP); positive regulation of NF-kappaB import into nucleus (IMP); positive regulation of apoptotic process (IMP); positive regulation of brown fat cell differentiation (IEA); positive regulation of cell death (IMP); positive regulation of cell migration involved in sprouting angiogenesis (IMP); positive regulation of cell proliferation (IMP); positive regulation of fever generation (IDA); positive regulation of fibroblast growth factor production (IMP); positive regulation of nitric oxide biosynthetic process (IMP); positive regulation of platelet-derived growth factor production (IMP); positive regulation of smooth muscle cell proliferation (IMP); positive regulation of smooth muscle contraction (IMP); positive regulation of synaptic plasticity (IMP); positive regulation of synaptic transmission, glutamatergic (IMP); positive regulation of transforming growth factor beta production (IMP); positive regulation of vasoconstriction (IMP); positive regulation vascular endothelial growth factor production (IMP); prostaglandin biosynthetic process (IMP); regulation of blood pressure (ISS); response to cytokine (IMP); response to drug (IEP); response to estradiol (IEP); response to fatty acid (IEP); response to fructose (IEP); response to glucocorticoid (IEP); response to lipopolysaccharide (IMP); response to lithium ion (IEP); response to manganese ion (IEP); response to organic cyclic compound (IEP); response to organic substance (IEP); response to organonitrogen compound (IEP); response to oxidative stress (IEA); response to radiation (IEP); response to tumor necrosis factor (IEP); response to vitamin D (IEP); sensory perception of pain (IMP)
GO component: cytoplasm (ISS); endoplasmic reticulum (IEA); membrane (IEA); neuron projection (IEA); nucleus (ISS); protein complex (IDA)
Domains: Epidermal growth factor-like domain; Haem peroxidase, animal; Haem_peroxidase; Prostaglandin G/H synthase 2